Model linking metabolic reprogramming to cancer cell immortality via modulation of DNA repair
Linking Cancer Metabolism to DNA Repair and Accelerated Senescence. Elena V. Efimova, et al. Mol Cancer Res. ;14(2):173-184. PMC4755886, F7

Model linking metabolic reprogramming to cancer cell immortality via modulation of DNA repair. These studies with chemical probes and RNA interference have implicated increased glucose and glutamine metabolism in mediated increased DNA double strand break repair, thereby supporting continued proliferation and resisting accelerated senescence. Prior work has established a key role for chromatin in regulation of DNA damage repair, mediated by phosphorylation of histone H2AX at sites of damage, leading to recruitment of 53BP1 and other repair and signaling factors, inducing a checkpoint signal that promotes accelerated senescence. Our data implicate cancer metabolic reprogramming in accelerating DNA repair, leading to H2AX dephosphorylation, release of 53BP1 and rapid return to proliferation. We found a role for the hexosamine biosynthetic pathway (HBP) metabolite N-acetyl-glucosamine and O-GlcNAcylation (O-GlcNAc) in promoting histone methylation by EZH2 and/or G9A upstream of the E3 ubiquitin ligase activity of the PRC1 polycomb group complex, which has a well-established role in non-homologous end-joining repair. This activity is normally opposed by the TCA cycle product α-ketoglutarate (α-KG), which can promote histone demethylation by JMJD demethylases. Downregulation of the TCA cycle or overproduction of the oncometabolite 2-hydroxyglutarate (2-HG) blocks demethylation to accelerate DNA repair and resist senescence.

Possible Homo sapiens genes, matched automatically to the figure's text: EZH2, EHMT2, TP53BP1, PRC1
